EC 3.1.13.2: exoribonuclease H (BRENDA) (part 2 of 5)
Reaction: 3'-end directed exonucleolytic cleavage of viral RNA-DNA hybrid

Mueller, G.A.; Pari, K.; DeRose, E.F.; Kirby, T.W.; London, R.E. Backbone dynamics of the RNase H domain of HIV-1 reverse transcriptase (2004), Biochemistry, 43, 9332-9342.
Organisms: Human immunodeficiency virus 1
Protein: i.e. HIV-1
Substrates and products: DNA-RNA hybrid + H2O -> ?; the enzyme is part of the viral reverse transcriptase, the isolated RNase H domain is inactive at low pH
Metals and ions: Mg2+ (activates, causes conformational changes on some sites of the enzyme N-terminus near strand beta2 and beta3 and helix alphaA, residues 28-69)
Activators (+): AMP (activates, causes conformational changes on some sites of the enzyme N-terminus near strand beta2 and beta3 andhelix alphaA, residues 28-69)
KM: backbone and reaction dynamics, kinetics, NMR relaxation study of the isolated RNase H domain, effect of pH on backbone dynamics, different motional models, overview
pH optimum: 5.4-6.8 (assay at pH 5.4, pH 5.5, and pH 6.8)
Names used: the enzyme is part of the viral reverse transcriptase; ribonuclease H; RNase H

Li, T.K.; Barbieri, C.M.; Lin, H.C.; Rabson, A.B.; Yang, G.; Fan, Y.; Gaffney, B.L.; Jones, R.A.; Pilch, D.S. Drug targeting of HIV-1 RNA.DNA hybrid structures: thermodynamics of recognition and impact on reverse transcriptase-mediated ribonuclease H activity and viral replication (2004), Biochemistry, 43, 9732-9742.
Organisms: Human immunodeficiency virus 1
Protein: i.e. HIV-1
Natural substrates and products: DNA-RNA hybrid + H2O -> ? (RNA-DNA hybrid structures: thermodynamics of recognition and impact on reverse viral replication)
Substrates and products: DNA-RNA hybrid + H2O -> ? (RNA-DNA hybrid structures: thermodynamics of recognition and impact on reverse transcriptase-mediated RNase H activity, cleavage sites)
Metals and ions: Mg2+
Inhibitors (-): RNA-DNA duplex with bound drugs (two chimeric RNA-DNA duplexes mimicking intermediates of the reverse trancriptase reaction with bound 4,5-disubstituted 2-deoxystreptamine aminoglycosides, i.e. neomycin, paromomycin, and ribostamycin, inhibit specifically and competitively the RNase H cleavage reaction by 60-95% and 15-91%, respectively, overview)
Ki: inhibition kinetics
KM: kinetics and thermodynamics
Variants: mutations of the RNase H domain of reverse transcriptase result in noninfectious virus particles
pH optimum: 6 (assay at)
Temperature optimum: 37 °C (assay at)
Application: pharmacology (the enzyme is targeted by drugs via its RNA-DNA hybrid substrates, overview)
Names used: ribonuclease H; RNase H

Somasunderam, A.; Ferguson, M.R.; Rojo, D.R.; Thiviyanathan, V.; Li, X.; O'Brien, W.A.; Gorenstein, D.G. Combinatorial selection, inhibition, and antiviral activity of DNA thioaptamers targeting the RNase H domain of HIV-1 reverse transcriptase (2005), Biochemistry, 44, 10388-10395.
Organisms: Human immunodeficiency virus 1
Protein: i.e. HIV-1
Natural substrates and products: the enzyme plays a key role in viral proliferation
Substrates and products: DNA-RNA hybrid + H2O -> ? (substrate preparation, overview); the enzyme is part of the viral reverse transcriptase
Metals and ions: Mg2+
Inhibitors (-): design of diverse dsDNA thioaptamers with selected thiophosphate backbone substitutions effectively inhibiting the RNase activity of the reverse transcriptase and the viral replication, i.e. thioadaptamer R12-2 or XBY-S2, overview
pH optimum: 8 (assay at)
Temperature optimum: 37 °C (assay at)
Application: pharmacology (the enzyme is a target for therapeutic antiviral drug development, design, by combinatorial selection, of dsDNA thioaptamers with selected thiophosphate backbone substitutions inhibiting the RNase activity of the reverse transcriptase and the viral replication, overview)
Names used: the enzyme is part of the viral reverse transcriptase; ribonuclease H; RNase H

Shaw-Reid, C.A.; Feuston, B.; Munshi, V.; Getty, K.; Krueger, J.; Hazuda, D.J.; Parniak, M.A.; Miller, M.D.; Lewis, D. Dissecting the effects of DNA polymerase and ribonuclease H inhibitor combinations on HIV-1 reverse-transcriptase activities (2005), Biochemistry, 44, 1595-1606.
Organisms: Human immunodeficiency virus 1
Protein: i.e. HIV-1
Substrates and products: DNA-15-nucleotide-RNA hybrid + H2O -> ?; DNA-16-nucleotide-RNA hybrid + H2O -> ?; DNA-17-nucleotide-RNA hybrid + H2O -> ?; DNA-18-nucleotide-RNA hybrid + H2O -> ?; DNA-RNA hybrid + H2O -> ? (fluorescent-labeled RNA-DNA duplex of 15, 16, 17, or 18 nucleotide-RNA and in each case 18 nucleotide-DNA, overview); the enzyme is part of the viral reverse transcriptase residing on distinct domains of the enzyme with the DNA polymerase activity
Metals and ions: KCl (activates); Mg2+ (activates)
Inhibitors (-): 4-(1-chloro-1,1-difluoromethyl)-4-(2-phenylethynyl)-6-chloro-2H-3,1-benzoxazin-2-one (i.e. NNRTI, an efavirenz analogue, IC50 values for wild-type enzyme are 0.000002-0.000005 mM with substrates DNA-17-nucleotide-RNA hybrid or DNA-18-nucleotide-RNA hybrid, and 0.001 mm for substrate DNA-15-nucleotide-RNA hybrid or DNA-16-nucleotide-RNA hybrid, effect on mutant enzymes, overview); 4-[5-(benzoylamino)thien-2-yl]-2,4-dioxobutanoic acid (a diketo acid RNase H inhibitor, IC50 values for wild-type and mutant enzymes are 0.002-0.0035 mM with all substrates, effect on mutant enzymes, overview); effects of reverse transcriptase polymerase domain inhibitors on RNase H activity dependent on the substrate, overview, no inhibition of RNase H by nucleoside analogue 3'-azido-3'-deoxythymidine triphosphate; Phosphonoformate (the inhibitor that bind in the reverse transcriptase polymerase domain inhibits also RNase H activity, IC value for the wild-type enzyme is 0.0015 mM versus substrate DNA-18-nucleotide-RNA hybrid, with the other substrates the IC50 value is above 0.025 mM)
Ki: inhibition kinetics
IC50: 0.00002-0.00005 mM for 4-(1-chloro-1,1-difluoromethyl)-4-(2-phenylethynyl)-6-chloro-2H-3,1-benzoxazin-2-one (i.e. NNRTI, an efavirenz analogue, IC50 values for wild-type enzyme are 0.00002-0.00005 mM with substrates DNA-17-nucleotide-RNA hybrid or DNA-18-nucleotide-RNA hybrid); 0.001 mM for 4-(1-chloro-1,1-difluoromethyl)-4-(2-phenylethynyl)-6-chloro-2H-3,1-benzoxazin-2-one (0.001 mM for substrate DNA-15-nucleotide-RNA hybrid or DNA-16-nucleotide-RNA hyb); 0.002-0.0035 mM for 4-[5-(benzoylamino)thien-2-yl]-2,4-dioxobutanoic acid (a diketo acid RNase H inhibitor, IC50 values for wild-type and mutant enzymes are 0.002-0.0035 mM with all substrates, effect on mutant enzymes, overview); 0.025 mM for Phosphonoformate (the inhibitor that bind in the reverse transcriptase polymerase domain inhibits also RNase H activity, IC value for the wild-type enzyme is 0.0015 mM versus substrate DNA-18-nucleotide-RNA hybrid, with the other substrates the IC50 value is above 0.025 mM)
KM: kinetics; 0.000007 mM for DNA-17-nucleotide-RNA hybrid (pH 7.8, 37°C, recombinant wild-type enzyme); 0.000011 mM for DNA-18-nucleotide-RNA hybrid (pH 7.8, 37°C, recombinant wild-type enzyme); 0.000052 mM for DNA-16-nucleotide-RNA hybrid (pH 7.8, 37°C, recombinant wild-type enzyme); 0.000053 mM for DNA-15-nucleotide-RNA hybrid (pH 7.8, 37°C, recombinant wild-type enzyme)
kcat: 0.0018 s-1 for DNA-17-nucleotide-RNA hybrid (pH 7.8, 37°C, recombinant wild-type enzyme); 0.0032 s-1 for DNA-18-nucleotide-RNA hybrid (pH 7.8, 37°C, recombinant wild-type enzyme); 0.0135 s-1 for DNA-15-nucleotide-RNA hybrid (pH 7.8, 37°C, recombinant wild-type enzyme); 0.017 s-1 for DNA-16-nucleotide-RNA hybrid (pH 7.8, 37°C, recombinant wild-type enzyme)
Variants: E89K (site-directed mutagenesis, foscarnet-resistance mutation, the mutant enzyme shows different sensitivity for inhibitors compared to the wild-type enzyme, overview); K103N (site-directed mutagenesis, NNRTI-resistance mutation, the mutant enzyme shows different sensitivity for inhibitors compared to the wild-type enzyme, overview)
pH optimum: 7.8 (assay at)
Temperature optimum: 37 °C (assay at)
Cloning: expression of wild-type and mutant enzymes in Escherichia coli strain BL21(DE3)
Names used: the enzyme is part of the viral reverse transcriptase; ribonuclease H; RNase H

Purohit, V.; Balakrishnan, M.; Kim, B.; Bambara, R.A. Evidence that HIV-1 reverse transcriptase employs the DNA 3' end-directed primary/secondary RNase H cleavage mechanism during synthesis and strand transfer (2005), J. Biol. Chem., 280, 40534-40543.
Organisms: Human immunodeficiency virus 1
Protein: i.e. HIV-1
Natural substrates and products: DNA-RNA hybrid + H2O -> ?
Substrates and products: DNA-RNA hybrid + H2O -> ? (cleavage pattern to 3' end of wild-type and mutant reverse transcriptase/RNase H, HIV-1 reverse transcriptase employs the DNA 3' end-directed primary/secondary RNase H cleavage mechanism during synthesis and strand transfer)
Metals and ions: Mg2+
Variants: H539D (site-directed mutagenesis, the mutant enzyme shows an altered cleavage pattern compared to the wild-type enzyme, the mutant is inhibited in performing secondary cleavage directed by the 3' end primer independent of the presence of a hairpin structure or the need to carry out strand displacement); H539F (site-directed mutagenesis, the mutant enzyme shows an altered cleavage pattern compared to the wild-type enzyme, the mutant is inhibited in performing secondary cleavage directed by the 3' end primer independent of the presence of a hairpin structure or the need to carry out strand displacement); H539R (site-directed mutagenesis, the mutant enzyme shows an altered cleavage pattern compared to the wild-type enzyme, the mutant is inhibited in performing secondary cleavage directed by the 3' end primer independent of the presence of a hairpin structure or the need to carry out strand displacement)
pH optimum: 8 (assay at)
Temperature optimum: 37 °C (assay at)
Cloning: expression of His-tagged wild-type and mutant reverse transcriptases in Escherichia coli
Names used: the enzyme is part of the viral reverse transcriptase; ribonuclease H; RNase H

Schultz, S.J.; Zhang, M.; Champoux, J.J. Sequence, distance, and accessibility are determinants of 5'-end-directed cleavages by retroviral RNases H (2006), J. Biol. Chem., 281, 1943-1955.
Organisms: Human immunodeficiency virus 1, Moloney murine leukemia virus
Protein: i.e. HIV-1 [Human immunodeficiency virus 1]; i.e. M-MuLV [Moloney murine leukemia virus]
Reaction and mechanism: 3'-end directed exonucleolytic cleavage of viral RNA-DNA hybrid (the selection of 5'-end-directed cleavage sites by the retroviral RNase H results from a combination of nucleotide sequence, permissible distance, and accessibility to the RNA 5'-end) [Moloney murine leukemia virus, Human immunodeficiency virus 1]
Natural substrates and products: the enzyme is essential for retroviral replication [Moloney murine leukemia virus, Human immunodeficiency virus 1]
Substrates and products: DNA-RNA hybrid + H2O -> ? (cleavage site recognition and specificity, mechanism, in vitro synthesis of substrates, overview) [Moloney murine leukemia virus, Human immunodeficiency virus 1]
Source tissue: commercial preparation (recombinant enzyme) [Moloney murine leukemia virus, Human immunodeficiency virus 1]
Names used: the enzyme is part of the viral reverse transcriptase [Moloney murine leukemia virus, Human immunodeficiency virus 1]; retroviral RNase H [Moloney murine leukemia virus, Human immunodeficiency virus 1]

Schultz, S.J.; Zhang, M.; Champoux, J.J. Recognition of internal cleavage sites by retroviral RNases H (2004), J. Mol. Biol., 344, 635-652.
Organisms: Human immunodeficiency virus 1, Moloney murine leukemia virus
Protein: i.e. HIV-1 [Human immunodeficiency virus 1]; i.e. M-MuLV [Moloney murine leukemia virus]
Natural substrates and products: the enzyme is essential to complete retroviral replication [Moloney murine leukemia virus, Human immunodeficiency virus 1]
Substrates and products: DNA-RNA hybrid + H2O -> ? (in vitro synthesis of substrates, overview) [Moloney murine leukemia virus, Human immunodeficiency virus 1]; the enzyme recognizes 3' ends of DNA and 5' ends of RNA for cleavage, the enzyme cleaves downstream of a nick, recognition of internal cleavage sites, influence of 5' end position of upstream RNA on cleavage of downstream RNA, overview [Moloney murine leukemia virus, Human immunodeficiency virus 1]
Metals and ions: Mg2+ [Moloney murine leukemia virus, Human immunodeficiency virus 1]
pH optimum: 8 (assay at) [Moloney murine leukemia virus, Human immunodeficiency virus 1]
Temperature optimum: 37 °C (assay at) [Moloney murine leukemia virus, Human immunodeficiency virus 1]
Names used: retroviral RNase H [Moloney murine leukemia virus, Human immunodeficiency virus 1]

Mbisa, J.L.; Nikolenko, G.N.; Pathak, V.K. Mutations in the RNase H primer grip domain of murine leukemia virus reverse transcriptase decrease efficiency and accuracy of plus-strand DNA transfer (2005), J. Virol., 79, 419-427.
Organisms: murine leukemia virus
Protein: i.e. MLV
Natural substrates and products: DNA-RNA hybrid + H2O -> ? (the RNase H primer grip is important for viral replication and replication fidelity, mutational analysis, overview)
Substrates and products: DNA-RNA hybrid + H2O -> ? (the RNase H catalytic efficiency and specificity is influences by the RNase H primer grip contacting the DNA primer strand and positioning the template strand near the RNase H active site, overview)
Variants: A558V (site-directed mutagenesis, the mutation in the enzyme primer grip results in about 3fold increased viral mutation rates compared to the wild-type enzyme/virus, reduced titer); Q559L (site-directed mutagenesis, the mutation in the enzyme primer grip results in about 3fold increased viral mutation rates compared to the wild-type enzyme/virus); S557A (site-directed mutagenesis, the mutation in the enzyme primer grip results in about 3fold increased viral mutation rates compared to the wild-type enzyme/virus, reduced titer); T590A (site-directed mutagenesis, the mutation in the enzyme primer grip results in similar viral mutation rates compared to the wild-type enzyme/virus); Y586A (site-directed mutagenesis, the mutant virus is not stable and cannot be expressed, no colonies); Y586F (site-directed mutagenesis, the mutation in the enzyme primer grip results in 17fold increased viral mutation rates compared to the wild-type enzyme/virus)
Names used: the enzyme is part of the viral reverse transcriptase; ribonuclease H; RNase H

Budihas, S.R.; Gorshkova, I.; Gaidamakov, S.; Wamiru, A.; Bona, M.K.; Parniak, M.A.; Crouch, R.J.; McMahon, J.B.; Beutler, J.A.; Le Grice, S.F.J. Selective inhibition of HIV-1 reverse transcriptase-associated ribonuclease H activity by hydroxylated tropolones (2005), Nucleic Acids Res., 33, 1249-1256.
Organisms: Human Immunodeficiency Virus
Protein: i.e. HIV-1 and HIV-2
Substrates and products: DNA-RNA hybrid + H2O -> ?
Inhibitors (-): alpha-thujaplicin (i.e. 2-hydroxy-3-(1-methylethyl)-2,4,6-cycloheptatrien-1-one); beta-thujaplicin (i.e. 2-hydroxy-4-(1-methylethyl)-2,4,6-cycloheptatrien-1-one); beta-thujaplicinol (i.e. 2,7-dihydroxy-4-(1-methylethyl)-2,4,6-cycloheptatrien-1-one); gamma-thujaplicin (i.e. 2-hydroxy-5-(1-methylethyl)-2,4,6-cycloheptatrien-1-one); manicol (i.e. 1,2,3,4-tetrahydro-2,7-dihydroxy-9-methyl-2-(1-methylethyl)-6H-benzocyclohepten-6-one); selectivity of tropolone derivatives for HIV-1 and HIV-2 enzymes, IC50 values, inhibition mechanism, overview; nootkatin (i.e. 2-hydroxy-5-(3-methyl-2-butenyl)-4-(1-methylethyl)-2,4,6-cycloheptatrien-1-one); tropolone (i.e. 2-hydroxy-2,4,6-cycloheptatrien-1-one)
Cloning: expression of RNase H /reverse transcriptase from HIV-1 and HIV-2 in Escherichia coli
Names used: the enzyme is part of the viral reverse transcriptase; ribonuclease H; RNase H

Hang, J.Q.; Li, Y.; Yang, Y.; Cammack, N.; Mirzadegan, T.; Klumpp, K. Substrate-dependent inhibition or stimulation of HIV RNase H activity by non-nucleoside reverse transcriptase inhibitors (NNRTIs) (2007), Biochem. Biophys. Res. Commun., 352, 341-350.
Organisms: Human immunodeficiency virus 1
Protein: i.e. HIV-1
Substrates and products: DNA-RNA hybrid + H2O -> ? (recessed 5'-end RNA substrates CGK1 annealed from RNA R1, i.e. 5'-GAAUACUCAAGCUAUGCAUC-3', and DNA D1, i.e. 5'-GATGCATAGCTTGAGTATTCTATAGTGAGTCGTATTAA-3', substrate labeling with fluorescein at the 3' end and with dabcyl at the 5' end); HIV reverse transcriptase, HIV-RT, contains two distinct protein domains catalyzing DNA polymerase and RNase H activities
Metals and ions: K+; Mg2+
Inhibitors (-): capravirine (a nonnucleoside reverse transcriptase inhibitor, inhibits the 5' to 3' directed RNase H activity); efavirenz (a nonnucleoside reverse transcriptase inhibitor, inhibits the 5' to 3' directed RNase H activity); GW8248 (a nonnucleoside reverse transcriptase inhibitor, inhibits the 5' to 3' directed RNase H activity); nonnucleoside reverse transcriptase inhibitors, i.e. NNRTIs, binding to the polymerase domain of HIV-RT interferes with RNase H activity through a long-range effect, which is affected by the structure of the RNA:DNA hybrid substrate, but is independent of NNRTI compound structure and nucleic acid substrate sequence; nevirapine (a nonnucleoside reverse transcriptase inhibitor, inhibits the 5' to 3' directed RNase H activity); TMC-125 (a nonnucleoside reverse transcriptase inhibitor, inhibits the 5' to 3' directed RNase H activity)
Ki: inhibition kinetics, wild-type and mutant enzymes, overview
IC50: 0.0000045 mM for efavirenz (pH 8.0, 22°C, wild-type enzyme); 0.0000076 mM for GW8248 (pH 8.0, 22°C, wild-type enzyme); 0.0000084 mM for capravirine (pH 8.0, 22°C, wild-type enzyme); 0.0000106 mM for GW8248 (pH 8.0, 22°C, mutant K103N); 0.0000108 mM for GW8248 (pH 8.0, 22°C, mutant Y188L); 0.0000109 mM for efavirenz (pH 8.0, 22°C, mutant Y181C); 0.000011 mM for capravirine (pH 8.0, 22°C, mutant K103N); 0.0000121 mM for GW8248 (pH 8.0, 22°C, mutant Y181C); 0.0000206 mM for capravirine (pH 8.0, 22°C, mutant Y181C); 0.0000233 mM for capravirine (pH 8.0, 22°C, mutant Y188L); 0.0000238 mM for GW8248 (pH 8.0, 22°C, mutant K103N/Y181C); 0.0000281 mM for efavirenz (pH 8.0, 22°C, mutant K103N); 0.0000471 mM for TMC-125 (pH 8.0, 22°C, mutant K103N); 0.0000493 mM for efavirenz (pH 8.0, 22°C, mutant Y188L); 0.0000588 mM for TMC-125 (pH 8.0, 22°C, wild-type enzyme); 0.0000637 mM for efavirenz (pH 8.0, 22°C, mutant K103N/Y181C); 0.000091 mM for capravirine (pH 8.0, 22°C, mutant K103N/Y181C); 0.000098 mM for TMC-125 (pH 8.0, 22°C, mutant Y188L); 0.0001034 mM for TMC-125 (pH 8.0, 22°C, mutant Y181C); 0.000147 mM for TMC-125 (pH 8.0, 22°C, mutant K103N/Y181C); 0.000216 mM for nevirapine (pH 8.0, 22°C, wild-type enzyme); 0.01 mM for nevirapine (above, pH 8.0, 22°C, mutants K103N, Y181C, Y188L, and K103N/Y181C)
Variants: K103N (site-directed mutagenesis, mutation of the nonnucleoside reverse transcriptase inhibitor binding site residue reduces the inhibitory effects of nonnucleoside reverse transcriptase inhibitors); K103N/Y181C (site-directed mutagenesis, mutation of the nonnucleoside reverse transcriptase inhibitor binding site residue reduces the inhibitory effects of nonnucleoside reverse transcriptase inhibitors); Y181C (site-directed mutagenesis, mutation of the nonnucleoside reverse transcriptase inhibitor binding site residue reduces the inhibitory effects of nonnucleoside reverse transcriptase inhibitors); Y188L (site-directed mutagenesis, mutation of the nonnucleoside reverse transcriptase inhibitor binding site residue reduces the inhibitory effects of nonnucleoside reverse transcriptase inhibitors)
Subunits: the HIV RNase H domain comprises amino acid residues 427-562 of the reverse transcriptase
pH optimum: 8 (assay at)
Temperature optimum: 22 °C (assay at)
Names used: RNase H

Himmel, D.M.; Sarafianos, S.G.; Dharmasena, S.; Hossain, M.M.; McCoy-Simandle, K.; Ilina, T.; Clark, A.D.; Knight, J.L.; Julias, J.G.; Clark, P.K.; Krogh-Jespersen, K.; Levy, R.M.; Hughes, S.H.; Parniak, M.A.; Arnold, E. HIV-1 reverse transcriptase structure with RNase H inhibitor dihydroxy benzoyl naphthyl hydrazone bound at a novel site (2006), ACS Chem. Biol., 1, 702-712.
Organisms: Human immunodeficiency virus 1
Protein: gag-pol (P03366) (i.e. HIV-1)
Natural substrates and products: DNA-RNA hybrid + H2O -> DNA + RNA nucleotides
Substrates and products: DNA-RNA hybrid + H2O -> DNA nucleotides + RNA nucleotides; the reverse transcriptase has two enzyme activities, one of which is the RNase H, enzyme-ligand interactions, overview
Metals and ions: K+; Mg2+
Inhibitors (-): (E)-3,4-dihydroxy-N'-((2-methoxynaphthalen-1-yl)methylene)benzohydrazide (i.e. DHBNH, highly specific, noncompetitive, binding site analysis, the inhibitor binds near both the polymerase active site and the non-nucleoside reverse transcriptase inhibitor binding pocket, it specifically interacts with conserved residues Asp186 and Trp229 and has substantial interactions with the backbones of several less well-conserved residues, overview, substituted inhibitor derivatives, that interact with the nucleoside analog RT inhibitor-binding pocket, inhibit both the polymerase and RNH activities of reverse transcriptase, DHBNH interacts with other residues, including Val108, Leu187, Tyr188, Lys223, Phe227, and Leu228); 4'-chloro-N'-[(1E)-(2-methoxynaphthalen-1-yl)methylidene]biphenyl-4-carbohydrazide; 4-(dimethylamino)-N'-[(1E)-(2-methoxynaphthalen-1-yl)methylidene]benzohydrazide; 4-methoxy-N'-[(1E)-(2-methoxynaphthalen-1-yl)methylidene]benzohydrazide; 4-tert-butyl-N'-[(1E)-(2-methoxynaphthalen-1-yl)methylidene]benzohydrazide; inhibition mechanism, overview, antiviral activity and cytotoxic effects of inhibitors, overview; N'-[(1E)-(2-methoxynaphthalen-1-yl)methylidene]-4-methylbenzohydrazide; N'-[(1E)-(2-methoxynaphthalen-1-yl)methylidene]-4-phenoxybenzohydrazide; N'-[(1E)-(2-methoxynaphthalen-1-yl)methylidene]benzohydrazide; N'-[(1E)-(2-methoxynaphthalen-1-yl)methylidene]biphenyl-4-carbohydrazide; N-(4-tert-butylbenzoyl)-2-hydroxy-1-naphthaldehyde hydrazone (i.e. BBNH, highly specific, a substituted inhibitor derivative, that interacts with the nucleoside analog RT inhibitor-binding pocket, and inhibits both the polymerase and RNH activities of reverse transcriptase); N-acyl hydrazone analogues
IC50: inhibition of mutant enzymes by DHBNH and antiviral activity, overview; 0.0005 mM for (E)-3,4-dihydroxy-N'-((2-methoxynaphthalen-1-yl)methylene)benzohydrazide; 0.002 mM for 4-(dimethylamino)-N'-[(1E)-(2-methoxynaphthalen-1-yl)methylidene]benzohydrazide; 0.003 mM for 4-tert-butyl-N'-[(1E)-(2-methoxynaphthalen-1-yl)methylidene]benzohydrazide; 0.005 mM for N'-[(1E)-(2-methoxynaphthalen-1-yl)methylidene]biphenyl-4-carbohydrazide; 0.007 mM for N'-[(1E)-(2-methoxynaphthalen-1-yl)methylidene]-4-phenoxybenzohydrazide; 0.0075 mM for 4'-chloro-N'-[(1E)-(2-methoxynaphthalen-1-yl)methylidene]biphenyl-4-carbohydrazide; 0.012 mM for 4-methoxy-N'-[(1E)-(2-methoxynaphthalen-1-yl)methylidene]benzohydrazide; 0.015 mM for N'-[(1E)-(2-methoxynaphthalen-1-yl)methylidene]benzohydrazide; 0.015 mM for N'-[(1E)-(2-methoxynaphthalen-1-yl)methylidene]-4-methylbenzohydrazide
Variants: D67N/K70R/T215F/K219Q (the mutant shows reduced sensitivity to inhibitor (E)-3,4-dihydroxy-N'-((2-methoxynaphthalen-1-yl)methylene)benzohydrazide); V106A/Y181C (the mutant shows reduced sensitivity to inhibitor (E)-3,4-dihydroxy-N'-((2-methoxynaphthalen-1-yl)methylene)benzohydrazide); Y181C (the mutant shows reduced sensitivity to inhibitor (E)-3,4-dihydroxy-N'-((2-methoxynaphthalen-1-yl)methylene)benzohydrazide); Y188L (the mutant shows reduced sensitivity to inhibitor (E)-3,4-dihydroxy-N'-((2-methoxynaphthalen-1-yl)methylene)benzohydrazide)
Subunits: dimer (HIV-1 reverse transcriptase is a heterodimer consisting of a 66 kDa p66 subunit and a 51 kDa p51 subunit. The two polypeptide chains have 440 N-terminal amino acid residues in common, these comprise four polymerase subdomains: the thumb, palm, fingers, and connection, the C-terminus of p66 contains an additional 120 amino acid residues that form the bulk of the RNH domain)
pH optimum: 8 (assay at)
Temperature optimum: 37 °C (assay at)
Crystal structure: enzyme bound to inhibitor (E)-3,4-dihydroxy-N'-((2-methoxynaphthalen-1-yl)methylene)benzohydrazide, by vapor diffusion in microseeded hanging drops containing equal volumes of protein and reservoir solution containing 50 mM imidazole, pH 6.4, 100 mM ammonium sulfate, 15 mM magnesium sulfate, 5% glucose, 11.5% PEG 8000 at 4°C, mixing 0.0074 ml of 20 mM inhibitor in DMSO with 0.0025 ml of 20% beta-octyl glucopyranoside, of this solution, 0.0075 ml is combined with 0.065 ml of 40 mg/ml RT and 0.0575 ml of additional RT buffer containing 10 mM Tris, pH 8.0, and 75 mM NaCl on ice, X-ray diffraction structure determination and anaylsis at 3.15 A resolution
Application: drug development (the enzyme is a target for anti-HIV drug development)
Names used: RNase H; RNH

Kissel, J.D.; Held, D.M.; Hardy, R.W.; Burke, D.H. Single-stranded DNA aptamer RT1t49 inhibits RT polymerase and RNase H functions of HIV type 1, HIV type 2, and SIVCPZ RTs (2007), AIDS Res. Hum. Retroviruses, 23, 699-708.
Organisms: Human immunodeficiency virus 1, Human immunodeficiency virus 2, Simian immunodeficiency virus
Protein: i.e. HIV-1 [Human immunodeficiency virus 1]; i.e. SIVCPZ [Simian immunodeficiency virus]
Substrates and products: RNA/DNA hybrid + H2O -> ? (Cy3-labeled 43-nt RNA strand (5'-GGUCUCUCUGGUUAGACCAGAUCUGAGCCUGGGAGCUCUCUGG-3') annealed to a 53-nt DNA strand (5'-CCCTAGTTAGCCAGAGAGCTCCCAGGCTCAGATCTGGTCTAACCAGAGAGACC-3')) [Human immunodeficiency virus 1, Simian immunodeficiency virus, Human immunodeficiency virus 2]
Inhibitors (-): ddCTP [Human immunodeficiency virus 1]; efavirenz [Human immunodeficiency virus 1]; nevirapine [Human immunodeficiency virus 1]; single-stranded DNA aptamer RT1t49 (inhibits viral RT polymerase and RNase H functions, pre-steady-state and order-of-addition kinetic analyses, ssDNA aptamer competes with primer-template for access to RT, and that addition of a nucleoside analog RT inhibitor to the in vitro reaction enhanced the overall effectiveness of both drugs, while nonnucleoside analog RT inhibitors exhibited simple additivity) [Human immunodeficiency virus 1, Human immunodeficiency virus 2, Simian immunodeficiency virus]; single-stranded RNA aptamer RT1t49 (inhibits viral RT polymerase and RNase H functions, pre-steady-state and order-of-addition kinetic analyses, ssDNA aptamer competes with primer-template for access to RT, and that addition of a nucleoside analog RT inhibitor to the in vitro reaction enhanced the overall effectiveness of both drugs, while nonnucleoside analog RT inhibitors exhibited simple additivity) [Human immunodeficiency virus 1, Human immunodeficiency virus 2, Simian immunodeficiency virus]; zidovudine triphosphate (i.e. AZTTP) [Human immunodeficiency virus 1]
Ki: inhibition kinetics [Human immunodeficiency virus 1, Simian immunodeficiency virus, Human immunodeficiency virus 2]
Temperature optimum: 37 °C (assay at) [Human immunodeficiency virus 1, Simian immunodeficiency virus, Human immunodeficiency virus 2]
Names used: RNase H [Human immunodeficiency virus 1, Simian immunodeficiency virus, Human immunodeficiency virus 2]

Marchand, C.; Beutler, J.A.; Wamiru, A.; Budihas, S.; Moellmann, U.; Heinisch, L.; Mellors, J.W.; Le Grice, S.F.; Pommier, Y. Madurahydroxylactone derivatives as dual inhibitors of human immunodeficiency virus type 1 integrase and RNase H (2008), Antimicrob. Agents Chemother., 52, 361-364.
Organisms: Human immunodeficiency virus 1
Protein: i.e. HIV-1
Inhibitors (-): (10,12,15,16-tetrahydroxy-8-methoxy-11-methyl-1,9,14-trioxo-6,7,9,14-tetrahydrotetraceno[1,2-g]phthalazin-2(1H)-yl)acetic acid; 1,9,11,14-tetrahydroxy-3-[(E)-{[(2-hydroxyphenyl)carbonyl]hydrazono}methyl]-7-methoxy-10-methyl-8,13-dioxo-5,6,8,13-tetrahydrobenzo[a]tetracene-2-carboxylic acid; 1,9,11,14-tetrahydroxy-7-methoxy-10-methyl-3-[(E)-{[(4-methylphenyl)sulfonyl]hydrazono}methyl]-8,13-dioxo-5,6,8,13-tetrahydrobenzo[a]tetracene-2-carboxylic acid; 1,9,11,14-tetrahydroxy-7-methoxy-10-methyl-3-{(E)-[(4-nitrophenyl)hydrazono]methyl}-8,13-dioxo-5,6,8,13-tetrahydrobenzo[a]tetracene-2-carboxylic acid; 1,9,11,14-tetrahydroxy-7-methoxy-10-methyl-8,13-dioxo-3-(1,2,3,4-tetrahydroquinazolin-2-yl)-5,6,8,13-tetrahydrobenzo[a]tetracene-2-carboxylic acid; 1,9,11,14-tetrahydroxy-7-methoxy-10-methyl-8,13-dioxo-3-[(E)-(tetracyclo[5.3.1.03,9.05,9]undec-1-ylimino)methyl]-5,6,8,13-tetrahydrobenzo[a]tetracene-2-carboxylic acid; 1,9,11,14-tetrahydroxy-7-methoxy-10-methyl-8,13-dioxo-3-{(E)-[(phenylcarbonyl)hydrazono]methyl}-5,6,8,13-tetrahydrobenzo[a]tetracene-2-carboxylic acid; 1,9,11,14-tetrahydroxy-7-methoxy-10-methyl-8,13-dioxo-5,6,8,13-tetrahydrobenzo[a]tetracene-2,3-dicarboxylic acid; 1,9,11,14-tetrahydroxy-7-methoxy-3-[(E)-(methoxyimino)methyl]-10-methyl-8,13-dioxo-5,6,8,13-tetrahydrobenzo[a]tetracene-2-carboxylic acid; 10,12,15,16-tetrahydroxy-8-methoxy-11-methyl-1,9,14-trioxo-6,7,9,14-tetrahydrotetraceno[1,2-g]phthalazine-2(1H)-carboximidamide; 10,12,15,16-tetrahydroxy-8-methoxy-11-methyl-2,3,4,4a,6,7-hexahydropyrimido[2,1-a]tetraceno[1,2-f]isoindole-9,14,17(1H)-trione; 10,12,15,16-tetrahydroxy-8-methoxy-11-methyl-2-phenyl-6,7-dihydrotetraceno[1,2-g]phthalazine-1,9,14(2H)-trione; 10,12,15,16-tetrahydroxy-8-methoxy-11-methyl-2-propyl-6,7-dihydrotetraceno[1,2-g]phthalazine-1,9,14(2H)-trione; 10,12,15,16-tetrahydroxy-8-methoxy-11-methyl-6,7-dihydrotetraceno[1,2-g]phthalazine-1,9,14(2H)-trione; 12,14,17,18-tetrahydroxy-10-methoxy-13-methyl-6,6a,8,9-tetrahydrotetraceno[1',2':5,6]isoindolo[2,1-a]quinazoline-11,16,19(5H)-trione; 15,16-dihydroxy-8-methoxy-12-[(methoxycarbonyl)oxy]-11-methyl-1,9,14-trioxo-2-propyl-1,2,6,7,9,14-hexahydrotetraceno[1,2-g]phthalazin-10-yl acetate; 2,4,17,18-tetrahydroxy-6-methoxy-3-methyl-7,9b-dihydrotetraceno[1',2':5,6]isoindolo[1,2-b][1,3]benzothiazole-5,16,19(8H)-trione; 2-(10,12,15,16-tetrahydroxy-8-methoxy-11-methyl-1,9,14-trioxo-6,7,9,14-tetrahydrotetraceno[1,2-g]phthalazin-2(1H)-yl)ethyl acetate; 3,9,11,14,15-pentahydroxy-7-methoxy-N,N,N,10-tetramethyl-1,8,13-trioxo-1,3,5,6,8,13-hexahydro-2H-tetraceno[1,2-f]isoindol-2-aminium; 3-[(E)-(carbamimidoylhydrazono)methyl]-1,9,11,14-tetrahydroxy-7-methoxy-10-methyl-8,13-dioxo-5,6,8,13-tetrahydrobenzo[a]tetracene-2-carboxylic acid; 3-[(E)-(tert-butylhydrazono)methyl]-1,9,11,14-tetrahydroxy-7-methoxy-10-methyl-8,13-dioxo-5,6,8,13-tetrahydrobenzo[a]tetracene-2-carboxylic acid; 4-(10,12,15,16-tetrahydroxy-8-methoxy-11-methyl-1,9,14-trioxo-6,7,9,14-tetrahydrotetraceno[1,2-g]phthalazin-2(1H)-yl)benzoic acid; 8-methoxy-11-methyl-1,9,14-trioxo-2-phenyl-1,2,6,7,9,14-hexahydrotetraceno[1,2-g]phthalazine-10,12,15,16-tetrayl tetraacetate; 8-methoxy-11-methyl-1,9,14-trioxo-2-propyl-1,2,6,7,9,14-hexahydrotetraceno[1,2-g]phthalazine-10,12,15,16-tetrayl tetraacetate; 9,11,14,15-tetrahydroxy-7-methoxy-10-methyl-8,13,16-trioxo-1,2,3a,5,6,8,13,16-octahydrotetraceno[1,2-f][1,3]thiazolo[2,3-a]isoindole-1-carboxylic acid; ethyl 3-(10,12,15,16-tetrahydroxy-8-methoxy-11-methyl-1,9,14-trioxo-6,7,9,14-tetrahydrotetraceno[1,2-g]phthalazin-2(1H)-yl)propanoate; madurahydroxylactone (a secondary metabolite from the soil bacterium Nonomuraea rubra, belonging to the family of benzo[a]naphthacenequinone antibiotics); methyl 10,15,16-trihydroxy-8-methoxy-11-methyl-1,9,14-trioxo-2-phenyl-1,2,6,7,9,14-hexahydrotetraceno[1,2-g]phthalazin-12-yl carbonate; [10,12,15,16-tetrakis(cyclohexyloxy)-8-methoxy-11-methyl-1,9,14-trioxo-6,7,9,14-tetrahydrotetraceno[1,2-g]phthalazin-2(1H)-yl]acetic acid
Names used: RNase H

Purohit, V.; Roques, B.P.; Kim, B.; Bambara, R.A. Mechanisms that prevent template inactivation by HIV-1 reverse transcriptase RNase H cleavages (2007), J. Biol. Chem., 282, 12598-12609.
Organisms: Human immunodeficiency virus 1
Protein: i.e. HIV-1
Reaction and mechanism: 3'-end directed exonucleolytic cleavage of viral RNA-DNA hybrid (RNase H catalytic cleavage mechanism for end-directed primary and secondary cleavages)
Substrates and products: DNA-RNA hybrid + H2O -> ? (the RNaseH activity of HIV-1 reverse transcriptase cleaves the viral genome concomitant with minus strand synthesis during pausing of the reverse transcriptase activity, RNase H cleavage on a hairpin containing RNA template system, overview, pause-related 3' end-directed secondary cuts decreased primer extendibility, relationship between cleavage of the RNA template and extension of a DNA primer, mechanism, overview)
Metals and ions: Mg2+
Inhibitors (-): 3'-azido-3'-deoxythymidine
pH optimum: 8 (assay at)
Temperature optimum: 37 °C (assay at)
Names used: RNase H